Pathway figure: Sulfide (S2−) homeostasis and small-molecule chemistry that couples reactive sulfur species (RSS) and reactive nitrogen species (RNS)
Paper: Sulfide Homeostasis and Nitroxyl Intersect via Formation of Reactive Sulfur Species in Staphylococcus aureus. Hui Peng, et al. mSphere. 2017 May-Jun;2(3):e00082-17. PMC5480029, F1
Automatic matches of the figure's words to Homo sapiens gene names (unchecked): LIPA, FES, CBS, 140821

Caption: Sulfide (S2−) homeostasis and small-molecule chemistry that couples reactive sulfur species (RSS) and reactive nitrogen species (RNS). (A) Sulfide (S2−, HS−, and H2S) and O-acetyl-l-serine (OAS) are substrates for cysteine synthase (CysK) to form l-cysteine. l-Cysteine is the biosynthetic precursor to the major cellular reducing thiol in S. aureus, bacillithiol (BSH), and to coenzyme A (CoASH), which plays important roles in acyl-transfer reactions. l-Cysteine is also the precursor to other major sulfur-containing cofactors, including [Fe-S] clusters, biotin, lipoic acid, and thiamine pyrophosphate (TPP). Lipoic acid and TPP function in the pyruvate dehydrogenase (pyruvate deHase) complex (upper right), used to synthesize acetyl-CoA, which is fed into the tricarboxylic acid (TCA) cycle and other cellular processes. S2– can be accumulate in cells either from exogenous sulfide sources or endogenously via the activity of two enzymes in a transsulfuration pathway, cystathionine β-synthase (CBS) and cystathionine γ-lyase (CSE), which converts homocysteine to l-cysteine. (B) Nitroxyl (HNO) defines an intersection of sulfide, LMW thiols (RSH), reactive sulfur species (RSS), reactive oxygen species (ox), and nitric oxide (NO·). Sulfide can lead to the accumulation of inorganic polysulfides (HSnH) and of organic persulfides (n = 1) and polysulfides (RSSnH), collectively termed reactive sulfur species (RSS), for which there is evidence in mammalian cells () and bacterial cells (). These RSS are sensed by CstR (), leading to the upregulation of a sulfide oxidation system that includes a canonical sulfide:quinone oxidoreductase (SQR) (, ). The RSS can also be derived from exogenous or endogenous NO·, which reacts with oxidized sulfur species (Sox, RSox) to create the nitrosothiol thionitrous acid (HSNO) and organic nitrosothiols (RSNO), which in turn react with S2– to make HNO (). HNO can also be made via 1-electron reduction of NO· or other transformations (top of figure; note that not all possible reactions are shown []). (C) Angeli’s salt (AS) is an HNO donor () which, at pH values between 4 and 8, decomposes to HNO (pKa, 11.4) () and nitrite (NO2−). HNO further reacts with O2 to create the potent oxidant peroxynitrite (ONOO−), which in turn can react with S2– of [Fe-S] clusters to give perthionitrite (SSNO−) (), thus leading to the decomposition of protein-bound [Fe-S] clusters. SSNO− is unstable in aqueous solution and may regenerate HNO (). HNO is also a highly reactive electrophile at neutral pH that reacts with protein thiols to form sulfinamides in aqueous solution (); this reaction is in competition with HNO dimerization to form N2O and H2O () (not shown).
